Pathway figure: A simplified version of the sesquiterpene biosynthetic pathway
Paper: Functional Characterization of Sesquiterpene Synthase from Polygonum minus . Su-Fang Ee, et al. ScientificWorldJournal. 2014;2014:840592. PMC3942395, Figure 8

Caption: A simplified version of the sesquiterpene biosynthetic pathway. This pathway shows the predicted flux of substrate (IPP and FPP) to produce more sesquiterpenes (C15) in transgenic plants overexpressing the PmSTS gene. (+) indicates the increased flux of substrate and (−) indicates the decreased flux of substrate. GA3P: glyceraldehyde 3-phosphate. HMG-CoA: 3-hydroxy-3-methylglutaryl-CoA. DXR: 1-deoxy-D-xylulose 5-phosphate reductoisomerase. MVA: mevalonate acid. MEP: methyl erythritol phosphate. IPP: isopentyl pyrophosphate and its isomer DMAPP: dimethylallyl diphosphate. FPP: farnesyl diphosphate. GGPP: geranylgeranyl diphosphate (modified from Okada et al. [] and Vickers et al. []).
